Reaction: 1-18:0-2-lysophosphatidylcholine (MNXM1091651) + Triacylglycerol (16:0/16:0/18:2(9Z,12Z)) (MNXM1094174) = Phosphatidylcholine(18:0/18:2(9Z,12Z)) (MNXM1093752) + 1,2-dihexadecanoyl-sn-glycerol (MNXM3132)
Not balanced or not checked.

The same reaction in each source database:
- BiGG: 1-18:0-2-lysophosphatidylcholine + Triacylglycerol (16:0/16:0/18:2(9Z,12Z)) = 1,2-Diacyl-sn-glycerol (dihexadecanoyl, n-C16:0) + Phosphatidylcholine(18:0/18:2(9Z,12Z))

Names: Phospholipid: diacylglycerol acyltransferase (16:0/16:0/18:2(9Z,12Z))

Source identifiers: BiGG PLDAGAT_PALM_PALM_LNA_PC_4_c
MetaNetX MNXR162063
